Class: G protein-coupled receptor

Ligands:
1. Endogenous: PTHrP-(1-34) (human) [PTHLH] (agonist, full agonist; pIC50 6.1; human; PMID 11602681)
2. Endogenous: PTHrP-(1-34) (human) [PTHLH] (agonist, full agonist; pIC50 5.3; rat; PMID 11602681)
3. Endogenous: PTHrP-(1-36) [PTHLH] (agonist, full agonist; pIC50 5.7; human; PMID 8702701)
4. Endogenous: TIP39 [Pth2|Pth2] (agonist, full agonist, selective; pIC50 8.1; rat; PMID 11602681)
5. Approved drug: teriparatide (agonist, full agonist; pIC50 6.3; rat; PMID 11602681)
6. Approved drug: teriparatide (agonist, full agonist; pIC50 7.7-7.8; human; PMID 8702701, 11602681)
7. PTH-(1-34) (rat) (agonist, full agonist; pIC50 7.2-9.5; human; PMID 10537121, 10854439, 11602681)
8. PTH-(1-34) (rat) (agonist, full agonist; pIC50 6.8; rat; PMID 11602681)
9. TIP39 [PTH2|PTH2] (agonist, full agonist; pIC50 7.6-9.2; human; PMID 10854439, 11602681)
10. TIP39 [PTH2|PTH2] (agonist, full agonist; pIC50 7.0; rat; PMID 11602681)
11. TIP39 [Pth2|Pth2] (agonist, full agonist, selective; pIC50 8.8; human; PMID 11602681)
12. [125I][Nle8,21,Tyr34]PTH-(1-34)-NH2 (rat) (agonist, full agonist; pKd 8.1; human; PMID 9360953)
13. [His5]PTH-(1-34) (human) (agonist, full agonist; pIC50 6.6; human; PMID 8702701)
14. [Ile5,Trp23,Tyr36]PTHrP-(1-36)-NH2 (human) (agonist, full agonist; pIC50 7.7; human; PMID 9360953)
15. [Ile5,Trp23]PTHrP-(1-36) (human) (agonist, full agonist; pIC50 7.1-8.0; human; PMID 8702701, 10537121)
16. [Ile5,Trp23]PTHrP-(2-36) (human) (agonist, full agonist; pIC50 7.3; human; PMID 10537121)
17. [Ile5,Trp23]PTHrP-(3-36) (human) (agonist, full agonist; pIC50 7.2; human; PMID 10537121)
18. [Ile5,Trp23]PTHrP-(4-36) (human) (agonist, full agonist; pIC50 6.8; human; PMID 10537121)
19. [Ile5,Trp23]PTHrP-(5-36) (human) (agonist, full agonist; pIC50 7.0; human; PMID 10537121)
20. [Ile5]PTHrP-(1-36) (agonist, full agonist; pIC50 6.2; human; PMID 11602681)
21. [Phe23]PTH-(1-34) (human) (agonist, full agonist; pIC50 6.3; human; PMID 8702701)
22. [Trp23,Tyr36]PTHrP-(1-36)-NH2 (human) (agonist, full agonist; pIC50 7.4; human; PMID 9360953)
23. [Trp23]PTHrP-(1-36) (human) (agonist, full agonist; pIC50 7.5; human; PMID 8702701)
24. PTHrP-(1-21)/PTH-(22-34) (human) (antagonist; pIC50 5.5; rat; PMID 11602681)
25. PTHrP-(1-21)/PTH-(22-34) (human) (antagonist; pIC50 7.0-8.0; human; PMID 8702701, 11602681)
26. PTHrP-(7-34) (human, rat, mouse) (antagonist; pIC50 6.7; human; PMID 11046116)
27. TIP39-(7-39) (human/bovine) (antagonist; pIC50 7.0-7.2; human; PMID 11046116, 11602681)
28. TIP39-(7-39) (human/bovine) (antagonist; pIC50 6.1; rat; PMID 11602681)
29. TIP39-(7-39) (mouse) (antagonist; pIC50 6.5; rat; PMID 11602681)
30. TIP39-(7-39) (mouse) (antagonist; pIC50 8.2; human; PMID 11602681)
31. [D-Trp12,Tyr34]PTH-(7-34) (bovine) (antagonist; pIC50 6.9; human; PMID 11046116)
32. [D-Trp12]PTH-(7-34) (bovine) (antagonist; pIC50 7.3; human; PMID 11602681)
33. [D-Trp12]PTH-(7-34) (bovine) (antagonist; pIC50 6.3; rat; PMID 11602681)
34. [His4, Tyr5, Trp6, His7]TIP39 (human) (antagonist; pA2 7.6; rat)
35. [Ile5,Trp23]PTHrP-(5-36) (antagonist; pIC50 7.0; human; PMID 10537121)

Rank order of potency: TIP39, PTH >> PTHrP (Bovine)
Rank order of potency: TIP39, PTH >> PTHrP (Human)
Rank order of potency: TIP39, PTH >> PTHrP (Mouse)
Rank order of potency: TIP39, PTH >> PTHrP (Rat)

Target: PTH2 receptor
Family: Parathyroid hormone receptors
Genes: human PTH2R; mouse Pth2r; rat Pth2r